Organism: Bacillus cereus (strain B4264)

Sub-pathway: N(2)-acetyl-L-ornithine from L-glutamate
Step 2 of 4: Acetylglutamate kinase, gene argB (BCB4264_A4240), UniProt B7HB02, EC 2.7.2.8
  N-acetyl-L-glutamate + ATP = N-acetyl-L-glutamyl 5-phosphate + ADP [RHEA:14629]
  Location: Cytoplasm
  Function: Catalyzes the ATP-dependent phosphorylation of N-acetyl-L-glutamate.
  Evidence for the pathway: by sequence model
Step 3 of 4: N-acetyl-gamma-glutamyl-phosphate reductase, gene argC (BCB4264_A4242), UniProt B7HB04, EC 1.2.1.38
  N-acetyl-L-glutamate 5-semialdehyde + phosphate + NADP(+) = N-acetyl-L-glutamyl 5-phosphate + NADPH + H(+) [RHEA:21588]
  Location: Cytoplasm
  Function: Catalyzes the NADPH-dependent reduction of N-acetyl-5-glutamyl phosphate to yield N-acetyl-L-glutamate 5-semialdehyde.
  Evidence for the pathway: by sequence model

Sub-pathway: carbamoyl phosphate from bicarbonate
Step 1 of 1: Carbamoyl phosphate synthase large chain, gene carB (BCB4264_A3984), UniProt B7H6M2, EC 6.3.4.16, 6.3.5.5
  hydrogencarbonate + L-glutamine + 2 ATP + H2O = carbamoyl phosphate + L-glutamate + 2 ADP + phosphate + 2 H(+) [RHEA:18633]
  hydrogencarbonate + NH4(+) + 2 ATP = carbamoyl phosphate + 2 ADP + phosphate + 2 H(+) [RHEA:18029]
  Cofactors: Mg(2+), Mn(2+)
  Evidence for the pathway: by sequence model

Sub-pathway: L-arginine from L-ornithine and carbamoyl phosphate
Step 2 of 3: Argininosuccinate synthase, gene argG (BCB4264_A4738), UniProt B7H6Y5, EC 6.3.4.5
  L-citrulline + L-aspartate + ATP = 2-(N(omega)-L-arginino)succinate + AMP + diphosphate + H(+) [RHEA:10932]
  Location: Cytoplasm
  Evidence for the pathway: by sequence model
Step 3 of 3: Argininosuccinate lyase, gene argH (BCB4264_A4737), UniProt B7H6Y4, EC 4.3.2.1
  2-(N(omega)-L-arginino)succinate = fumarate + L-arginine [RHEA:24020]
  Location: Cytoplasm
  Evidence for the pathway: by sequence model

Pathway: L-arginine biosynthesis (amino-acid biosynthesis) in Bacillus cereus (strain B4264).
